L-isoleucine biosynthesis in Shigella boydii serotype 4 (strain Sb227)

Class: Amino-acid biosynthesis

Sub-pathway: L-isoleucine from 2-oxobutanoate
Step 2 of 4: Ketol-acid reductoisomerase (NADP(+)), gene ilvC (SBO_3785), UniProt Q31UL0, EC 1.1.1.86
  (2R)-2,3-dihydroxy-3-methylbutanoate + NADP(+) = (2S)-2-acetolactate + NADPH + H(+) [RHEA:22068]
  (2R,3R)-2,3-dihydroxy-3-methylpentanoate + NADP(+) = (S)-2-ethyl-2-hydroxy-3-oxobutanoate + NADPH + H(+) [RHEA:13493]
  Cofactors: Mg(2+)
  Function: Involved in the biosynthesis of branched-chain amino acids (BCAA). Catalyzes an alkyl-migration followed by a ketol-acid reduction of (S)-2-acetolactate (S2AL) to yield (R)-2,3-dihydroxy-isovalerate. In the isomerase reaction, S2AL is rearranged via a Mg-dependent methyl migration to produce 3-hydroxy-3-methyl-2-ketobutyrate (HMKB). In the reductase reaction, this 2-ketoacid undergoes a metal-dependent reduction by NADPH to yield (R)-2,3-dihydroxy-isovalerate.
  Evidence for the pathway: by sequence model
Step 3 of 4: Dihydroxy-acid dehydratase, gene ilvD (SBO_3782), UniProt Q31UL3, EC 4.2.1.9
  (2R)-2,3-dihydroxy-3-methylbutanoate => 3-methyl-2-oxobutanoate + H2O [RHEA:24809]
  (2R,3R)-2,3-dihydroxy-3-methylpentanoate => (S)-3-methyl-2-oxopentanoate + H2O [RHEA:27694]
  Cofactors: [2Fe-2S] cluster, Mg(2+)
  Function: Functions in the biosynthesis of branched-chain amino acids. Catalyzes the dehydration of (2R,3R)-2,3-dihydroxy-3-methylpentanoate (2,3-dihydroxy-3-methylvalerate) into 2-oxo-3-methylpentanoate (2-oxo-3-methylvalerate) and of (2R)-2,3-dihydroxy-3-methylbutanoate (2,3-dihydroxyisovalerate) into 2-oxo-3-methylbutanoate (2-oxoisovalerate), the penultimate precursor to L-isoleucine and L-valine, respectively.
  Evidence for the pathway: by sequence model
